Saccharomyces cerevisiae S288C: enzymatic reactions outside pathways, EC 2.6

Source: YeastCyc

Reactions:
- L-glutamate + pyruvate <=> 2-oxoglutarate + L-alanine (EC 2.6.1.2; RXN-13698)
   enzyme: alanine transaminase, encoded by ALT1 (YLR089C), ALT2 (YDR111C)
- 4-phosphooxy-L-threonine + 2-oxoglutarate <=> (3R)-3-hydroxy-2-oxo-4 phosphooxybutanoate + L-glutamate (EC 2.6.1.52; PSERTRANSAMPYR-RXN)
   enzyme: phosphoserine transaminase, gene not recorded
